a 5-formylcytosine in DNA (cpd45530) in ModelSEED biochemistry

formula C10H11N3O11P2R2, charge -2; SMILES *OP(=O)([O-])OC[C@H]1O[C@@H](n2cc(C=O)c(N)nc2=O)C[C@@H]1OP(=O)([O-])O*

Synonyms: DNA containing 5-formylcytosine; a DNA 5-formylcytosine

MetaCyc 5-Formylcytosine-DNA

Formed in:
- O2 + 2-Oxoglutarate + DNA-Hydroxymethyl-cytosines <=> H2O + CO2 + Succinate + a 5-formylcytosine in DNA (rxn59698)
Consumed in:
- H2O + a 5-formylcytosine in DNA <=> DNA-containing-a-Apyrimidinic-Sites + 5-formylcytosine (rxn59534)
- O2 + 2-Oxoglutarate + a 5-formylcytosine in DNA <=> CO2 + Succinate + H+ + a 5-carboxycytosine in DNA (rxn60461)